Caption: Biosynthetic pathways from strictosidine aglycone of related MIAs and MOAs in different alkaloid-producing plant species. Structures inside the discontinuous pink lines belong to the C. roseus MIA biosynthetic pathway. Structures in yellow shading belong to the proposed MOA biosynthesis pathways in Uncaria and M. speciosa. Structures in orange shading belong to the proposed MOA biosynthesis in H. patens. Structures in green fill belong to the yohimbane biosynthesis in R. tetraphylla. Abbreviations: THAS (tetrahydroalstonine synthase), HYS (heteroyohimbine synthase), YOS (yohimbane synthase).
Paper: Induction of Monoterpenoid Oxindole Alkaloids Production and Related Biosynthetic Gene Expression in Response to Signaling Molecules in Hamelia patens Plant Cultures. Ana Luisa López-Vázquez, et al. Plants (Basel). 2024 Apr;13(7):966. PMC11013434, F3
Pathway figure: Induction of Monoterpenoid Oxindole Alkaloids Production and Related Biosynthetic Gene Expression in Response to Signaling Molecules in Hamelia patens Plant Cultures
